Selenocysteinyl-tRNA(Sec) biosynthesis in Methylocella silvestris (strain DSM 15510 / CIP 108128 / LMG 27833 / NCIMB 13906 / BL2)

Class: Aminoacyl-tRNA biosynthesis

Sub-pathway: L-seryl-tRNA(Sec) from L-serine and tRNA(Sec)
Step 1 of 1: Serine--tRNA ligase, gene serS (Msil_0586), UniProt B8ELG9, EC 6.1.1.11
  tRNA(Ser) + L-serine + ATP = L-seryl-tRNA(Ser) + AMP + diphosphate + H(+) [RHEA:12292]
  tRNA(Sec) + L-serine + ATP = L-seryl-tRNA(Sec) + AMP + diphosphate + H(+) [RHEA:42580]
  Location: Cytoplasm
  Function: Catalyzes the attachment of serine to tRNA(Ser). Is also able to aminoacylate tRNA(Sec) with serine, to form the misacylated tRNA L-seryl-tRNA(Sec), which will be further converted into selenocysteinyl-tRNA(Sec).
  Evidence for the pathway: by sequence model

Sub-pathway: selenocysteinyl-tRNA(Sec) from L-seryl-tRNA(Sec) (bacterial route)
Step 1 of 1: L-seryl-tRNA(Sec) selenium transferase, gene selA (Msil_3334), UniProt B8ES25, EC 2.9.1.1
  L-seryl-tRNA(Sec) + selenophosphate + H(+) = L-selenocysteinyl-tRNA(Sec) + phosphate [RHEA:22728]
  Cofactors: pyridoxal 5'-phosphate
  Location: Cytoplasm
  Function: Converts seryl-tRNA(Sec) to selenocysteinyl-tRNA(Sec) required for selenoprotein biosynthesis.
  Evidence for the pathway: by sequence model
